Candidate Homo sapiens genes, from OCR of the figure and alias matching: APC, RHO, CD4, CD81, CD9, CD151, CD82, ICAM1, CD28, CD86, CD80, PLAT

Caption: Tetraspanins organize the T-cell immunological synapse. Tetraspanin CD81 regulates the organization of the immunological synapse (IS) in CD4+ T lymphocytes through the association with CD3ζ at the central SMAC (cSMAC). CD81 controls the localization of the TCR complex and its downstream signaling, positively modulating the phosphorylation of ZAP-70, LAT, and ERK1/2 (dashed line). At the peripheral area of the cell–cell contact (pSMAC), tetraspanins CD9, and CD151 are important for integrin VLA-4 relocalization and activation, positively regulating the integrin downstream phosphorylation of FAK and ERK1/2 (lines with small dashes). At this location, CD81 also interacts with the adhesion receptor ICAM-1, regulating its segregation during IS maturation. Tetraspanin CD82 accumulates at the pSMAC and triggers actin polymerization and the activation of the Rho GTPase pathway (RhoA, Rac1, and Cdc42). The activation of this pathway induces the phosphorylation and the association of Vav1 and SLP76 (dotted lines), potentiating the phosphorylation of the TCR signaling molecules LAT and ZAP-70. In APCs, CD81 is enriched at the IS and several tetraspanins are described to associate with MHC-II. Moreover, CD151, CD37, and Tssc6 were described to regulate antigen presentation by DCs.
Paper: Function and Dynamics of Tetraspanins during Antigen Recognition and Immunological Synapse Formation. Vera Rocha-Perugini, et al. Front Immunol. 2015;6:653. PMC4707441, Figure 2
Pathway figure: Tetraspanins organize the T-cell immunological synapse
